Pathway figure: Proposed Rearticulation of the Mechanism for Radiation-Induced Fibrosis: Initial radiation exposure initiates at least three distinct pathways
Paper: Radiation Induced Skin Fibrosis (RISF): Opportunity for Angiotensin II-Dependent Intervention. Patricia F. Boothe, et al. Int J Mol Sci. 2024 Aug;25(15). PMC11312688, F3
Candidate Homo sapiens genes, from OCR of the figure and alias matching: SSB, IL33, IFNG, NOX3, NOX1, NOX4, NOX5, DUOX2, DUOX1

Caption: Proposed Rearticulation of the Mechanism for Radiation-Induced Fibrosis: Initial radiation exposure initiates at least three distinct pathways. First, radiation directly compromises DNA integrity, manifesting as single-stranded breaks (SSBs). Second, the radiolytic decomposition of water generates ROS, which further exacerbates DNA damage through the formation of double-stranded breaks (DSBs), thereby disrupting cellular functionality. Third, radiation injures tissues, prompting an upsurge in the expression of ANG II, AT1R, nicotinamide adenine dinucleotide phosphate (NADPH) oxidase (NOX 1–5), and dual oxidases 1/2 (DUOX1/2), leading to an augmented ROS production. These mechanistic pathways collectively escalate cytokine levels, a condition termed hypercytokinemia. Without resolution, this state progresses to chronic inflammation and, ultimately, to fibrosis. Neu—neutrophils; Mono—monocytes
